An enzyme

Reaction:
nicotinate + 5-phospho-alpha-D-ribose 1-diphosphate + ATP + H2O = beta-nicotinate D-ribonucleotide + diphosphate + ADP + phosphate

Reactions in KEGG:
Nicotinate D-ribonucleotide + Diphosphate + ADP + Orthophosphate <=> Nicotinate + 5-Phospho-alpha-D-ribose 1-diphosphate + ATP + H2O + H+ (R01724)

Substrates:
nicotinate; 5-phospho-alpha-D-ribose 1-diphosphate; ATP; H2O

Products:
beta-nicotinate D-ribonucleotide; diphosphate; ADP; phosphate

Pathways:
Nicotinate and nicotinamide metabolism (map00760)
Metabolic pathways (map01100)

Name of this enzyme: nicotinate phosphoribosyltransferase
EC 6.3.4.21
Class: Ligases > Forming carbon-nitrogen bonds > Other carbon-nitrogen ligases
Systematic name: 5-phospho-alpha-D-ribose 1-diphosphate:nicotinate ligase (ADP, diphosphate-forming)
Also called: niacin ribonucleotidase; nicotinic acid mononucleotide glycohydrolase; nicotinic acid mononucleotide pyrophosphorylase; nicotinic acid phosphoribosyltransferase; nicotinate-nucleotide:diphosphate phospho-alpha-D-ribosyltransferase

Comment:
The enzyme, which is involved in pyridine nucleotide recycling, can form beta-nicotinate D-ribonucleotide and diphosphate from nicotinate and 5-phospho-alpha-D-ribose 1-diphosphate (PRPP) in the absence of ATP. However, when ATP is available the enzyme is phosphorylated resulting in a much lower Km for nicotinate. The phospho-enzyme is hydrolysed during the transferase reaction, regenerating the low affinity form. The presence of ATP shifts the products/substrates equilibrium from 0.67 to 1100 [4].

Orthologs:
nicotinate phosphoribosyltransferase (pncB, NAPRT1, K00763): human NAPRT; budding yeast NPT1; Arabidopsis NAPRT2, NAPRT1; E. coli pncB

History:
EC 6.3.4.21 created 1961 as EC 2.4.2.11, transferred 2013 to EC 6.3.4.21

References:
IMSANDE J. Pathway of diphosphopyridine nucleotide biosynthesis in Escherichia coli. J Biol Chem 236:1494-7 (1961) PMID:13717628
IMSANDE J and HANDLER P. Biosynthesis of diphosphopyridine nucleotide. III. Nicotinic acid mononucleotide pyrophos-phorylase. J Biol Chem 236:525-30 (1961) PMID:13717627
Kosaka A et al. Nicotinate phosphoribosyltransferase of yeast. Purification and properties. J Biol Chem 246:3277-83 (1971) PMID:4324895
Vinitsky A and Grubmeyer C. A new paradigm for biochemical energy coupling. Salmonella typhimurium nicotinate phosphoribosyltransferase. J Biol Chem 268:26004-10 (1993) PMID:7503993
